# Zdhhc24, zinc finger, DHHC-type containing 24 (Rattus norvegicus)

Lipid-related gene in the LIPID MAPS Proteome Database (LMP013107). Gene ID 293665. UniProt Q2TGI5.

Alternate names: probable palmitoyltransferase ZDHHC24; DHHC-24; zinc finger, DHHC domain containing 24; zinc finger DHHC domain-containing protein 24; membrane-associated DHHC25 zinc finger protein; membrane-associated zinc finger protein DHHC25;
Map Location: 1q43
EC Number: 2.3.1.225
Catalytic Activity: Palmitoyl-CoA + [protein]-L-cysteine = [protein]-S-palmitoyl-L-cysteine + CoA.
Similarity: Belongs to the DHHC palmitoyltransferase family
Similarity: Contains 1 DHHC-type zinc finger
Subcellular Location: Membrane ; Multi-pass membrane protein .
GO function: protein-cysteine S-palmitoyltransferase activity (IEA); zinc ion binding (IEA)
GO component: integral component of membrane (IEA)
Domains: Zinc finger, DHHC-type, palmitoyltransferase